L-arginine degradation via ADI pathway in Streptococcus pyogenes serotype M18 (strain MGAS8232)

Class: Amino-acid degradation

Member: Arginine regulator, gene argR (spyM18_1566), UniProt Q7CMZ7
  Location: Cytoplasm
  Function: Regulates the transcription of the arc operon, involved in arginine catabolism.

Sub-pathway: carbamoyl phosphate from L-arginine
Step 1 of 2: Arginine deiminase, gene arcA (spyM18_1564), UniProt P68770, EC 3.5.3.6
  L-arginine + H2O = L-citrulline + NH4(+) [RHEA:19597]
  Location: Cytoplasm
Step 2 of 2: Ornithine carbamoyltransferase, catabolic, gene arcB (spyM18_1562), UniProt P65610, EC 2.1.3.3
  carbamoyl phosphate + L-ornithine = L-citrulline + phosphate + H(+) [RHEA:19513]
  Location: Cytoplasm
